Pathway figure: Research Design
Paper: Neurocognitive and neurobiological effects of low dose organophosphate exposure. Kelly M.C. Nguyen, et al. Neurotherapeutics. 2025 Oct;22(6). PMC12664492, F1
Possible Homo sapiens genes, matched automatically to the figure's text: ACHE, CHAT, ADO, MICE
Possible Mus musculus genes, matched automatically to the figure's text: ci, oh, Ache, Chat, Ado, Ack

Caption: Research Design. (A) In the trichlorfon (metrifonate, MFT) Pathway MFT is converted to dichlorvos (DDVP) which inhibits the enzyme acetylcholinesterase (AChE) from breaking down the neurotransmitter acetylcholine (ACh) into its respective components, acetate and choline. Choline acetyltransferase (ChAT) is the enzyme responsible for synthesizing acetylcholine, which binds to corresponding ACh receptors in the central and peripheral nervous system (CNS, PNS). (B) Astrocytes release vesicular ATP which becomes extracellularly degraded into adenosine (ADO) by ectonucleotidases (ENs). Adenosine re-enters astrocytes through equilibrative nucleoside transporters (ENTs). When astrogliosis occurs, large quantities of adenosine are taken in and phosphorylated by cytosolic adenosine kinase (ADK), which converts ADO into downstream metabolites. ABT-702 inhibits ADK activity, thereby boosting levels of extracellular ADO that can bind to inhibitory and excitatory adenosine receptors, A1R and A2aR, respectively, on the neuronal synapses. (C) Experimental Timeline. Four-month-old C57Bl/6J WT male mice received a one-time injection of MFT (80 ​mg/kg, intraperitoneal), followed by a grip strength and beam walk test 48 ​h later. After the tests were performed, mice were then given a daily dose of ABT-702 (1.6 ​mg/kg, intraperitoneal) for six consecutive days. Mice were administered cognitive function tasks (Puzzle Box, PB; Open Field Test, OFT; Novel Place Recognition, NPR; elevated plus maze, EPM; and fear extinction memory consolidation) at a 1-month timepoint and then euthanized for tissue collection (graphical overview of the experiment created with BioRender.com)
